# mesulergine
Type: chemical
Organism: Homo sapiens
Identifier: CHEBI:73378

Targets:
mesulergine (chemical) down-regulates the activity of HTR2B by chemical inhibition. PMID 9459568